Reaction: Chlroroplastic 2-Acetolactate + NADPH = NADP(+) + 3-methyl-2-oxobutanoate + H2O
Not balanced or not checked.
Compounds:
- Chlroroplastic 2-Acetolactate (MNXM499388; seedM:cpd29969)
- NADPH (MNXM738702; chebi:57783), C21H26N7O17P3, charge -4, SMILES NC(=O)C1=CN([C@@H]2O[C@H](COP(=O)([O-])OP(=O)([O-])OC[C@H]3O[C@@H](N4C=NC5=C4N=CN=C5N)[C@H](OP(=O)([O-])[O-])[C@@H]3O)[C@@H](O)[C@H]2O)C=CC1
- NADP(+) (MNXM5; chebi:58349), C21H25N7O17P3, charge -3, SMILES NC(=O)C1=CC=C[N+]([C@@H]2O[C@H](COP(=O)([O-])OP(=O)([O-])OC[C@H]3O[C@@H](N4C=NC5=C4N=CN=C5N)[C@H](OP(=O)([O-])[O-])[C@@H]3O)[C@@H](O)[C@H]2O)=C1
- 3-methyl-2-oxobutanoate (MNXM732866; chebi:11851), C5H7O3, charge -1, SMILES CC(C)C(=O)C(=O)[O-]
- H2O (WATER; mnx:WATER), H2O, charge 0, SMILES [H]O[H]

The same reaction in each source database:
- ModelSEED: NADPH + H+ + Chlroroplastic 2-Acetolactate = H2O + NADP + 3-Methyl-2-oxobutanoate

Names: Lumped Keto-Isovalerate; JM_Cre_236; ketol-acid reductoisomerase (NADP(+)); dihydroxy-acid dehydratase
EC numbers: 1.1.1.86 (ketol-acid reductoisomerase (NADP(+))); 4.2.1.9 (dihydroxy-acid dehydratase)
Source identifiers: ModelSEED rxn33934
MetaNetX MNXR180444
